# cerebral cavernous malformations 2
KEGG ortholog K26416
Symbol: CCM2

## Pathways
  Adherens junction (map04520)

## Diseases
  Cerebral cavernous malformation (H00534)

## Genes in model organisms
  Homo sapiens (human): CCM2
  Mus musculus (house mouse): Ccm2
  Rattus norvegicus (rat): Ccm2
  Danio rerio (zebrafish): ccm2

## References
  Liquori CL et al. Deletions in CCM2 are a common cause of cerebral cavernous malformations. Am J Hum Genet 80:69-75 (2007) doi:10.1086/510439
